EC 3.4.15.1: peptidyl-dipeptidase A (BRENDA) (part 18 of 18)
Reaction: release of a C-terminal dipeptide, oligopeptide-/-Xaa-Yaa, when Xaa is not Pro, and Yaa is neither Asp nor Glu. Thus, conversion of angiotensin I to angiotensin II, with increase in vasoconstrictor activity, but no action on angiotensin II

Protein in Gallus gallus: studied in [Polanco 1992]
Substrates and products in Gallus gallus: angiotensin I + H2O -> angiotensin II + His-Leu [Polanco 1992]; bradykinin + H2O -> Phe-Arg + Ser-Pro + Arg-Pro-Pro-Gly-Phe [Polanco 1992]; hippuryl-His-Leu + H2O -> hippuric acid + His-Leu [Polanco 1992]
Metals and ions in Gallus gallus: Zinc (contains approximately 1 gatom of zinc per mol of enzyme) [Polanco 1992]
Activators (+) in Gallus gallus: Cl- (activates) [Polanco 1992]
Inhibitors (-) in Gallus gallus: angiotensin II [Polanco 1992]; captopril [Polanco 1992]; EDTA [Polanco 1992]; His-Leu [Polanco 1992]
KM in Gallus gallus: 0.065 mM for angiotensin I (detergent-solubilized enzyme) [Polanco 1992]; 0.078 mM for angiotensin I (trypsin-extracted enzyme) [Polanco 1992]; 0.32 mM for hippuryl-His-Leu (detergent-solubilized enzyme) [Polanco 1992]; 0.52 mM for hippuryl-His-Leu (trypsin-extracted enzyme) [Polanco 1992]
kcat in Gallus gallus: 2.95 s-1 for angiotensin I (detergent-solubilized enzyme) [Polanco 1992]; 5.4 s-1 for hippuryl-His-Leu (detergent-solubilized enzyme) [Polanco 1992]; 6.58 s-1 for angiotensin I (trypsin-extracted enzyme) [Polanco 1992]; 8.58 s-1 for hippuryl-His-Leu (trypsin-extracted enzyme) [Polanco 1992]
Localisation in Gallus gallus: membrane [Polanco 1992]
Post-translational modification in Gallus gallus: side-chain modification (glycoprotein) [Polanco 1992]; side-chain modification (hexoses are the most abundant residues) [Polanco 1992]
pH optimum in Gallus gallus: 8.3-8.7 [Polanco 1992]; 8.5 (hydrolysis of hippuryl-His-Leu) [Polanco 1992]

Protein in Spodoptera littoralis: B0LJE2 [Lemeire 2008a]; cotton leafworm [Lemeire 2008b]
Natural substrates and products in Spodoptera littoralis: angiotensin I + H2O -> angiotensin II + L-His-L-Leu [Lemeire 2008b]; ACE may influence trypsin biosynthesis in the larval gut by interacting with a trypsin-modulating oostatic factor [Lemeire 2008b]
Substrates and products in Spodoptera littoralis: 2-aminobenzoyl-L-Phe-L-Arg-L-Lys-2,4-dinitrophenyl-L-Pro + H2O -> ? [Lemeire 2008b]
Inhibitors (-) in Spodoptera littoralis: captopril (i.e. D-3-mercapto-2-methyl-propionyl-L-proline, 80.5% inhibition at 0.005 mg/mg in L6 larvae) [Lemeire 2008b]; enalapril (i.e. ((S)-1-ethoxycarbonyl-3-phenylpropyl)-L-alanyl-L-proline, 74.9% inhibition at 0.005 mg/mg in L6 larvae) [Lemeire 2008b]; lisinopril (i.e. [(S)-1-carboxy-3-phenylpropyl]-L-lysyl-L-proline) [Lemeire 2008b]
Source tissue in Spodoptera littoralis: brain (of the last larval stage) [Lemeire 2008a]; embryo (high ACE peptidase activity coincides with every transition state, from embryo to larva, from larva to larva and from larva to pupa) [Lemeire 2008a]; fat body (of the last larval stage) [Lemeire 2008a]; gut (of the last larval stage) [Lemeire 2008a]; hemocyte (of the last larval stage) [Lemeire 2008a]; larva (high ACE peptidase activity coincides with every transition state, from embryo to larva, from larva to larva and from larva to pupa) [Lemeire 2008a]; pupa (high ACE peptidase activity coincides with every transition state, from embryo to larva, from larva to larva and from larva to pupa. pupa. A peak value in activity occurs during the early pupal stage) [Lemeire 2008a]; gut [Lemeire 2008b]; hemolymph [Lemeire 2008b]; larva [Lemeire 2008b]
Names used in Spodoptera littoralis: ACE [Lemeire 2008a, Lemeire 2008b]; angiotensin-converting enzyme [Lemeire 2008a]; angiotensin converting enzyme [Lemeire 2008b]; peptidyl dipeptidase A [Lemeire 2008b]

Protein in Struthio camelus: studied in [Mojallal-Tabatabei 2013a]
Substrates and products in Struthio camelus: 2-furanacryloyl-Phe-Gly-Gly + H2O -> 2-furanacryloyl-Phe + Gly-Gly [Mojallal-Tabatabei 2013a]
Metals and ions in Struthio camelus: Zn2+ (activates enzymatic activity) [Mojallal-Tabatabei 2013a]
Activators (+) in Struthio camelus: cetyltrimethylammonium bromide (0.1 and 1 mM) [Mojallal-Tabatabei 2013a]; SDS (0.1 mM and 10 mM) [Mojallal-Tabatabei 2013a]; Triton X-100 (0.01%) [Mojallal-Tabatabei 2013a]
Inhibitors (-) in Struthio camelus: captopril [Mojallal-Tabatabei 2013a]
Ki in Struthio camelus: 0.0000165 mM for captopril (pH 7.5, 20°C) [Mojallal-Tabatabei 2013a]
IC50 in Struthio camelus: 0.0000365 mM for captopril (pH 7.5, 20°C) [Mojallal-Tabatabei 2013a]
KM in Struthio camelus: 0.08 mM for 2-furanacryloyl-Phe-Gly-Gly (pH 7.5, 20°C) [Mojallal-Tabatabei 2013a]
kcat in Struthio camelus: 987 s-1 for 2-furanacryloyl-Phe-Gly-Gly (pH 7.5, 20°C) [Mojallal-Tabatabei 2013a]
Source tissue in Struthio camelus: lung [Mojallal-Tabatabei 2013a]
Molecular weight in Struthio camelus: 200000 Da (SDS-PAGE) [Mojallal-Tabatabei 2013a]
pH optimum in Struthio camelus: 7.5 [Mojallal-Tabatabei 2013a]
pH range in Struthio camelus: 7.5-8 [Mojallal-Tabatabei 2013a]
Temperature optimum in Struthio camelus: 20 °C [Mojallal-Tabatabei 2013a]
Temperature range in Struthio camelus: 20-55 °C [Mojallal-Tabatabei 2013a]
Thermal stability in Struthio camelus: 55 °C (90% activity for 30 min) [Mojallal-Tabatabei 2013a]; 60 °C (complete inactivation) [Mojallal-Tabatabei 2013a]
Names used in Struthio camelus: ACE [Mojallal-Tabatabei 2013a]

Protein in Gadus chalcogrammus: studied in [Byun 2002]
Substrates and products in Gadus chalcogrammus: hippuryl-His-Leu + H2O -> hippuric acid + His-Leu [Byun 2002]
Inhibitors (-) in Gadus chalcogrammus: Gly-Leu-Pro (IC50: 1.62 mM) [Byun 2002]; Gly-Pro (IC50: 252.63 mM) [Byun 2002]; Gly-Pro-Leu (IC50: 2.65 mM) [Byun 2002]; Leu-Gly-Pro (IC50: 0.72 mM) [Byun 2002]; Leu-Pro-Gly (IC50: 5.73 mM) [Byun 2002]; Pro-Gly-Leu (IC50: 13.93 mM) [Byun 2002]; Pro-Leu (IC50: 337.32 mM) [Byun 2002]; Pro-Leu-Gly (IC50: 4.74 mM) [Byun 2002]
IC50 in Gadus chalcogrammus: 0.72 mM for Leu-Gly-Pro (IC50: 0.72 mM) [Byun 2002]; 1.62 mM for Gly-Leu-Pro (IC50: 1.62 mM) [Byun 2002]; 2.65 mM for Gly-Pro-Leu (IC50: 2.65 mM) [Byun 2002]; 4.74 mM for Pro-Leu-Gly (IC50: 4.74 mM) [Byun 2002]; 5.73 mM for Leu-Pro-Gly (IC50: 5.73 mM) [Byun 2002]; 13.93 mM for Pro-Gly-Leu (IC50: 13.93 mM) [Byun 2002]; 252.63 mM for Gly-Pro (IC50: 252.63 mM) [Byun 2002]; 337.32 mM for Pro-Leu (IC50: 337.32 mM) [Byun 2002]
Source tissue in Gadus chalcogrammus: skin [Byun 2002]

Protein in Pelophylax lessonae: studied in [Bramucci 2004, Quassinti 2007]
Substrates and products in Pelophylax lessonae: N-[3-(2-furyl)acryloyl]-L-phenylalanyl-glycyl-glycine + H2O -> N-[3-(2-furyl)acryloyl]-L-phenylalanine + glycyl-glycine [Quassinti 2007]
Inhibitors (-) in Pelophylax lessonae: captopril [Quassinti 2007]
Source tissue in Pelophylax lessonae: kidney (activity is not correlated with the annual reproductive cycle phases) [Bramucci 2004]; lung (activity is not correlated with the annual reproductive cycle phases) [Bramucci 2004]; ovary (activity shows the highest value among the different tissues with a significant peak in late-winter-early spring) [Bramucci 2004]; serum (a peak of activity is present in the post-reproductive period both in male and female frogs) [Bramucci 2004]; testis (activity follows a significant seasonal cycle, increasing from September to peak in April and then decreases in the post-reproductive period) [Bramucci 2004]; erythrocyte (weak activity) [Quassinti 2007]; gonad [Quassinti 2007]; gut (high activity) [Quassinti 2007]; heart [Quassinti 2007]; kidney [Quassinti 2007]; liver (weak activity) [Quassinti 2007]; lung [Quassinti 2007]; muscle (weak activity) [Quassinti 2007]; plasma (weak activity) [Quassinti 2007]; skin (weak activity) [Quassinti 2007]

Protein in Ucides cordatus: studied in [Bersanetti 2015]
Substrates and products in Ucides cordatus: Abz-FRK(Dnp)P-OH + H2O -> Abz-FR + K(Dnp)P [Bersanetti 2015]; Abz-LFK(Dnp)-OH + H2O -> Abz-Leu + Phe-Lys(Dnp)-OH [Bersanetti 2015]; angiotensin I + H2O -> ? [Bersanetti 2015]; bradykinin + H2O -> ? [Bersanetti 2015]
Metals and ions in Ucides cordatus: Na+ (maximum activity at 75 mM NaCl) [Bersanetti 2015]
Inhibitors (-) in Ucides cordatus: lisinopril [Bersanetti 2015]
Ki in Ucides cordatus: 0.00000126 mM for lisinopril (pH 9.5, 37°C) [Bersanetti 2015]
KM in Ucides cordatus: 0.0055 mM for Abz-FRK(Dnp)P-OH (pH 9.5, 37°C) [Bersanetti 2015]; 0.0065 mM for Abz-LFK(Dnp)-OH (pH 9.5, 37°C) [Bersanetti 2015]
kcat in Ucides cordatus: 0.8 s-1 for Abz-LFK(Dnp)-OH (pH 9.5, 37°C) [Bersanetti 2015]; 1.9 s-1 for Abz-FRK(Dnp)P-OH (pH 9.5, 37°C) [Bersanetti 2015]
Source tissue in Ucides cordatus: gill [Bersanetti 2015]
Molecular weight in Ucides cordatus: 72000 Da (Western blot) [Bersanetti 2015]
pH optimum in Ucides cordatus: 9.5 [Bersanetti 2015]
Temperature optimum in Ucides cordatus: 45 °C [Bersanetti 2015]
Purification in Ucides cordatus: Sepharose-lisinopril affinity chromatography [Bersanetti 2015]
Names used in Ucides cordatus: crab-ACE [Bersanetti 2015]

Protein in Xanthomonas axonopodis: pv. citri [Riviere 2007]
Substrates and products in Xanthomonas axonopodis: angiotensin I + H2O -> angiotensin II + His-Leu [Riviere 2007]; hippuryl-His-Leu + H2O -> hippuric acid + His-Leu [Riviere 2007]
Metals and ions in Xanthomonas axonopodis: Zinc (XcACE activity depends on zinc binding. Hydrolysis of 7-methoxycoumarin-4-yl-diacetyl-SDKP-N3 (2,4-dinitrophenyl)L-2,3-diaminopropionyl-OH is abolished after zinc chelation with EDTA and dialysis but is restored by zinc addition) [Riviere 2007]
Inhibitors (-) in Xanthomonas axonopodis: captopril [Riviere 2007]; delaprilat (weak) [Riviere 2007]; EDTA [Riviere 2007]; enalaprilat [Riviere 2007]; fosinoprilat [Riviere 2007]; lisinopril (weak) [Riviere 2007]; perindoprilat (weak) [Riviere 2007]
IC50 in Xanthomonas axonopodis: 0.00003 mM for fosinoprilat [Riviere 2007]; 0.00016 mM for captopril [Riviere 2007]
Localisation in Xanthomonas axonopodis: periplasmic space (XcACE is constituvely expressed and is likely to be secreted and further localised in the periplasmic space) [Riviere 2007]
Cloning in Xanthomonas axonopodis: expression in CHO-K1 cells [Riviere 2007]
Names used in Xanthomonas axonopodis: XcACE [Riviere 2007]

Protein in Locusta migratoria: studied in [Hens 2002]
Substrates and products in Locusta migratoria: LEQIYHL + H2O -> ? [Hens 2002]; NKLKPSQ + H2O -> ? [Hens 2002]; NKLKPSQWI + H2O -> ? [Hens 2002]; NKLKPSQWISL + H2O -> ? [Hens 2002]; NKLKPSQWISLSD + H2O -> ? [Hens 2002]; SLKPSNWLTPSE + H2O -> ? [Hens 2002]
KM in Locusta migratoria: 0.0027 mM for NKLKPSQWISL (pH 7.0) [Hens 2002]; 0.01472 mM for NKLKPSQWI (pH 7.0) [Hens 2002]; 0.1126 mM for NKLKPSQ (pH 7.0) [Hens 2002]; 0.2338 mM for SLKPSNWLTPSE (pH 7.0) [Hens 2002]; 0.4125 mM for LEQIYHL (pH 7.0) [Hens 2002]; 0.459 mM for NKLKPSQWISLSD (pH 7.0) [Hens 2002]
Source tissue in Locusta migratoria: testis [Hens 2002]

Protein in Xenopus laevis: studied in [Quassinti 2007]
Substrates and products in Xenopus laevis: N-[3-(2-furyl)acryloyl]-L-phenylalanyl-glycyl-glycine + H2O -> N-[3-(2-furyl)acryloyl]-L-phenylalanine + glycyl-glycine [Quassinti 2007]
Inhibitors (-) in Xenopus laevis: captopril [Quassinti 2007]
Source tissue in Xenopus laevis: gonad (high activity) [Quassinti 2007]; gut (high activity) [Quassinti 2007]; heart [Quassinti 2007]; kidney (high activity) [Quassinti 2007]; liver [Quassinti 2007]; lung (high activity) [Quassinti 2007]; no enzyme detected in erythrocytes [Quassinti 2007]; muscle (weak activity) [Quassinti 2007]; plasma (weak activity) [Quassinti 2007]; skin (weak activity) [Quassinti 2007]

Protein in Felis catus: studied in [Lefebvre 2007, Desmoulins 2008]
Natural substrates and products in Felis catus: angiotensin I + H2O -> angiotensin II + L-His-L-Leu [Desmoulins 2008]
Substrates and products in Felis catus: hippuryl-L-His-L-Leu + H2O -> hippuric acid + L-His-L-Leu [Desmoulins 2008]
Inhibitors (-) in Felis catus: benazeprilat [Lefebvre 2007]; angiotensin-converting enzyme inhibitors are recommended in dogs and cats with chronic renal failure. They decrease the glomerular capillary pressure, have antiproteinuric effects, tend to delay the progression of chronic renal failure and to limit the extent of renal lesions [Lefebvre 2007]; ramipril (plasma-ACE activity is almost completely abolished 0.5-2.0 h after treatment with ramipril (0.125, 0.25, 0.5, and 1.0 mg/kg), irrespective of the dose rate, significant inhibition of ACE activity of 54.7 to 82.6% (depending on the dosage) is still present 24 h after treatment, ramipril at a dose rate of 0.125 mg/kg once daily produces significant and long-lasting inhibition of ACE activity in healthy cats) [Desmoulins 2008]; ramiprilat [Desmoulins 2008]
IC50 in Felis catus: 0.00000053-0.00000081 mM for benazeprilat [Lefebvre 2007]
Source tissue in Felis catus: blood plasma [Desmoulins 2008]
Application in Felis catus: veterinary medicine (angiotensin-converting enzyme inhibitors are recommended in dogs and cats with chronic renal failure. They decrease the glomerular capillary pressure, have antiproteinuric effects, tend to delay the progression of chronic renal failure and to limit the extent of renal lesions) [Lefebvre 2007]
Names used in Felis catus: ACE [Desmoulins 2008]; angiotensin-converting enzyme [Desmoulins 2008]

Protein in Mesocricetus auratus: Ace (Q50JE5) (precursor) [Uchide 2006]
Source tissue in Mesocricetus auratus: colon [Uchide 2006]; duodenum [Uchide 2006]; heart [Uchide 2006]; kidney [Uchide 2006]; liver [Uchide 2006]; lung [Uchide 2006]; spleen [Uchide 2006]; stomach [Uchide 2006]; testis [Uchide 2006]
Names used in Mesocricetus auratus: angiotensin-converting enzyme [Uchide 2006]

Protein in Leishmania donovani: DCP (Q4KXL2) [Baig 2010]
Substrates and products in Leishmania donovani: hippuryl-His-Leu + H2O -> hippuric acid + His-Leu [Baig 2010]
Inhibitors (-) in Leishmania donovani: bradykinin potentiating peptide (i.e. BPP1 or pGlu-Trp-Pro-Arg-Pro-Gln-Ile-Pro-Pro) [Baig 2010]; captopril (binding mode, molecular docking, detailed overview) [Baig 2010]
KM in Leishmania donovani: 4 mM for hippuryl-His-Leu [Baig 2010]
Subunits in Leishmania donovani: enzyme homology modelling, overview [Baig 2010]
Cloning in Leishmania donovani: expression in Escherichia coli strain BL21(DE3) [Baig 2010]
Purification in Leishmania donovani: recombinant enzyme from Escherichia coli strain BL21(DE3) to homogeneity [Baig 2010]
Names used in Leishmania donovani: ACE [Baig 2010]; DCP [Baig 2010]; dipeptidylcarboxypeptidase [Baig 2010]

Protein in Pseudomonas sp. WO24: WO24 [Ogasawara 1997]
Substrates and products in Pseudomonas sp. WO24: Ala-Ala-Ala-Ala + H2O -> Ala-Ala + Ala-Ala [Ogasawara 1997]; angiotensin I + H2O -> angiotensin II + His-Leu [Ogasawara 1997]; benzoyl-Gly-Ala-Pro + H2O -> benzoyl-Gly + Ala-Pro [Ogasawara 1997]; benzoyl-Gly-His-Leu + H2O -> benzoyl-Gly + His-Leu [Ogasawara 1997]; bradykinin + H2O -> Phe-Arg + Ser-Pro + Arg-Pro-Pro-Gly-Phe (product: hydrolyzes Phe-Arg + Ser-Pro from the C-terminus of bradykinin) [Ogasawara 1997]

Protein in Rattus norvegicus Wistar: Ace (P47820) (wild-type Wistar and spontaneously hypertensive rats (SHR) derived thereof) [Reis 2018]; Ace (P47820) [Zouari 2017]; Ace (P47820) (spontaneously hypertensive rats, SHR) [Takagaki 2015]
Natural substrates and products in Rattus norvegicus Wistar: ACE interacts with beta-arrestin1 [Reis 2018]; angiotensin I + H2O -> angiotensin II + L-His-L-Leu [Zouari 2017, Takagaki 2015]
Substrates and products in Rattus norvegicus Wistar: N-[3-(2-furyl)acryloyl]-L-phenylalanylglycylglycine + H2O -> ? [Zouari 2017]

Protein in Papio anubis: baboon [Ondetti 1982]; studied in [Lanzillo 1980]
Substrates and products in Papio anubis: hippuryl-His-Leu + H2O -> hippuric acid + His-Leu [Ondetti 1982]
Specific activity in Papio anubis: 10 µmol/min/mg [Lanzillo 1980]
Source tissue in Papio anubis: lung [Ondetti 1982, Lanzillo 1980]

Protein in Bacillus pumilus HL721: HL721 [Nagamori 1990]
Substrates and products in Bacillus pumilus HL721: angiotensin I + H2O -> angiotensin II + His-Leu [Nagamori 1990]; benzoyl-Gly-Ala-Pro + H2O -> benzoyl-Gly + Ala-Pro [Nagamori 1990]; benzoyl-Gly-His-Leu + H2O -> benzoyl-Gly + His-Leu [Nagamori 1990]; bradykinin + H2O -> Phe-Arg + Ser-Pro + Arg-Pro-Pro-Gly-Phe (product: Arg-Pro-Pro + Gly-Phe + Ser-Pro + Phe-Arg) [Nagamori 1990]

Protein in Equus caballus: studied in [Ondetti 1982]
Metals and ions in Equus caballus: Zinc (contains 1.2 gatom of zinc per mol of enzyme) [Ondetti 1982]
Source tissue in Equus caballus: plasma [Ondetti 1982]
Molecular weight in Equus caballus: 113000 Da (gel filtration) [Ondetti 1982]

Protein in Ovis aries: studied in [Thimon 2005]
Localisation in Ovis aries: soluble [Thimon 2005]
Source tissue in Ovis aries: epididymal fluid [Thimon 2005]
Post-translational modification in Ovis aries: proteolytic modification (the soluble germinal angiotensin I-convering enzyme results from an active proteolytic process that releases the enzyme's extracellular domain from sperm in a precise spatiotemporal location during epididymal transit. This process involves serine protease activity. The cleavage site is Arg622-Leu623 of the mature sheep germinal angiotensin I-converting enzyme. Thereafter, the C-terminal Arg is removed, leaving Ala621 as a C-terminal) [Thimon 2005]

Protein in Rattus norvegicus Sprague-Dawley: Sprague-Dawley [Augustyniak 2007, Weisinger 2008]

Protein in Mus musculus Swiss: studied in [Rohit 2006]

Organism in unnamed organism: Swiss strain [Rohit 2006]

Protein in Mus musculus C57Bl6/J: Ace (P09470) [Chollet 2018]

References:
[Ondetti 1982] Ondetti, M.A.; Cushman, D.W. Enzymes of the renin-angiotensin system and their inhibitors (1982), Annu. Rev. Biochem., 51, 283-308.
[Lanzillo 1980] Lanzillo, J.J.; Polsky-Cynkin, R.; Fanburg, B.L. Large-scale purification of angiotensin I-converting enzyme from human plasma utilizing an immunoadsorbent affinity gel (1980), Anal. Biochem., 103, 400-407.
[Polanco 1992] Polanco, M.J.; Miguel, J.L.; Agapito, M.T.; Recio, J.M. Characterization of chicken lung angiotensin I-converting enzyme (1992), J. Endocrinol., 132, 261-268.
[Nagamori 1990] Nagamori, Y.; Fujishima, N.; Okada, S. Purification and some properties of dipeptidyl carboxypeptidase from Bacillus pumilus (1990), Agric. Biol. Chem., 54, 999-1005.
[Ogasawara 1997] Ogasawara, W.; Abe, N.; Hagio, T.; Okada, H.; Morikawa, Y. Purification and characterization of a dipeptidyl carboxypeptidase from Pseudomonas sp. WO24 (1997), Biosci. Biotechnol. Biochem., 61, 858-863.
[Hens 2002] Hens, K.; Vandingenen, A.; Macours, N.; Baggerman, G.; Karaoglanovic, A.C.; Schoofs, L.; De Loof, A.; Huybrechts, R. Characterization of four substrates emphasizes kinetic similarity between insect and human C-domain angiotensin-converting enzyme (2002), Eur. J. Biochem., 269, 3522-3530.
[Byun 2002] Byun, H.G.; Kim, S.K. Structure and activity of angiotensin I converting enzyme inhibitory peptides derived from Alaskan pollack skin (2002), J. Biochem. Mol. Biol., 35, 239-243.
[Thimon 2005] Thimon, V.; Metayer, S.; Belghazi, M.; Dacheux, F.; Dacheux, J.L.; Gatti, J.L. Shedding of the germinal angiotensin I-converting enzyme (gACE) involves a serine protease and is activated by epididymal fluid (2005), Biol. Reprod., 73, 881-890.
[Bramucci 2004] Bramucci, M.; Quassinti, L.; Maccari, E.; Murri, O.; Amici, D. Seasonal changes in angiotensin converting enzyme activity in male and female frogs (Rana esculenta) (2004), Comp. Biochem. Physiol. A, 137A, 605-610.
[Augustyniak 2007] Augustyniak, R.A.; Maliszewska-Scislo, M.; Chen, H.; Fallucca, J.; Rossi, N.F. Acute angiotensin-converting enzyme inhibition evokes bradykinin-induced sympathetic activation in diabetic rats (2007), Am. J. Physiol. Regul. Integr. Comp. Physiol., 293, R2260-R2266.
[Quassinti 2007] Quassinti, L.; Maccari, E.; Murri, O.; Bramucci, M. Comparison of ACE activity in amphibian tissues: Rana esculenta and Xenopus laevis (2007), Comp. Biochem. Physiol. A Mol. Integr. Physiol., 146, 119-123.
[Lefebvre 2007] Lefebvre, H.P.; Brown, S.A.; Chetboul, V.; King, J.N.; Pouchelon, J.L.; Toutain, P.L. Angiotensin-converting enzyme inhibitors in veterinary medicine (2007), Curr. Pharm. Des., 13, 1347-1361.
[Uchide 2006] Uchide, T.; Fujimori, Y.; Fukushima, U.; Uechi, M.; Sasaki, T.; Temma, K. cDNA cloning of hamster angiotensin-converting enzyme and mRNA expression (2006), DNA Seq., 17, 319-325.
[Riviere 2007] Riviere, G.; Michaud, A.; Corradi, H.R.; Sturrock, E.D.; Ravi Acharya, K.; Cogez, V.; Bohin, J.P.; Vieau, D.; Corvol, P. Characterization of the first angiotensin-converting like enzyme in bacteria: Ancestor ACE is already active (2007), Gene, 399, 81-90.
[Rohit 2006] Rohit, A.; Rao, C.; Krishna, G. Effects of captopril and losartan on thermal and chemical induced pain in mice (2006), Indian J. Physiol. Pharmacol., 50, 169-174.
[Lemeire 2008a] Lemeire, E.; Vanholme, B.; Van Leeuwen, T.; Van Camp, J.; Smagghe, G. Angiotensin-converting enzyme in Spodoptera littoralis: molecular characterization, expression and activity profile during development (2008), Insect Biochem. Mol. Biol., 38, 166-175.
[Weisinger 2008] Weisinger, H.S.; Begg, D.P.; Egan, G.F.; Jayasooriya, A.P.; Lie, F.; Mathai, M.L.; Sinclair, A.J.; Wark, J.D.; Weisinger, R.S. Angiotensin converting enzyme inhibition from birth reduces body weight and body fat in Sprague-Dawley rats (2008), Physiol. Behav., 93, 820-825.
[Lemeire 2008b] Lemeire, E.; Borovsky, D.; Van Camp, J.; Smagghe, G. Effect of Ace inhibitors and TMOF on growth, development, and trypsin activity of larval Spodoptera littoralis (2008), Arch. Insect Biochem. Physiol., 69, 199-208.
[Desmoulins 2008] Desmoulins, P.O.; Burgaud, S.; Horspool, L.J. Pharmacokinetics and pharmacodynamics of ramipril and ramiprilat in healthy cats (2008), J. Vet. Pharmacol. Ther., 31, 349-358.
[Baig 2010] Baig, M.S.; Kumar, A.; Siddiqi, M.I.; Goyal, N. Characterization of dipeptidylcarboxypeptidase of Leishmania donovani: a molecular model for structure based design of antileishmanials (2010), J. Comput. Aided Mol. Des., 24, 77-87.
[Bersanetti 2015] Bersanetti, P.; Nogueira, R.; Marcondes, M.; Paiva, P.; Juliano, M.; Juliano, L.; Carmona, A.; Zanotto, F. Characterization of angiotensin I-converting enzyme from anterior gills of the mangrove crab Ucides cordatus (2015), Int. J. Biol. Macromol., 74, 304-309.
[Mojallal-Tabatabei 2013a] Mojallal-Tabatabei, Z.; Asoodeh, A.; Housaindokht, M.; Chamani, J. Purification and biochemical characterization of angiotensin I-converting enzyme (ACE) from ostrich lung: The effect of 2,2,2-trifluoroethanol on ACE conformation and activity (2013), Process Biochem., 48, 1091-1098.
[Reis 2018] Reis, R.I.; Nogueira, M.D.; Campanha-Rodrigues, A.L.; Pereira, L.M.; Andrade, M.C.C.; Parreiras-E-Silva, L.T.; Costa-Neto, C.M.; Mortara, R.A.; Casarini, D.E. The binding of captopril to angiotensin I-converting enzyme triggers activation of signaling pathways (2018), Am. J. Physiol. Cell Physiol., 315, C367-C379 .
[Chollet 2018] Chollet, C.; Placier, S.; Chatziantoniou, C.; Hus-Citharel, A.; Caron, N.; Roussel, R.; Alhenc-Gelas, F.; Bouby, N. Genetically increased angiotensin I-converting enzyme alters peripheral and renal vascular reactivity to angiotensin II and bradykinin in mice (2018), Am. J. Physiol. Heart Circ. Physiol., 314, H350-H358 .
[Zouari 2017] Zouari, R.; Hamden, K.; El Feki, A.; Chaabouni, K.; Makni-Ayadi, F.; Sallemi, F.; Ellouze-Chaabouni, S.; Ghribi-Aydi, D. Evaluation of Bacillus subtilis SPB1 biosurfactant effects on hyperglycemia, angiotensin I-converting enzyme (ACE) activity and kidney function in rats fed on high-fat-high-fructose diet (2017), Arch. Physiol. Biochem., 123, 112-120 .
[Takagaki 2015] Takagaki, A.; Nanjo, F. Effects of metabolites produced from (-)-epigallocatechin gallate by rat intestinal bacteria on angiotensin I-converting enzyme activity and blood pressure in spontaneously hypertensive rats (2015), J. Agric. Food Chem., 63, 8262-8266 .